SBML model, repository ICB-DCM/solverstudy: muraro1

Organism: Arabidopsis thaliana

Compartments: cell (size 1) GO:0005623

Species
- AHKph: initial 1; KEGG C00562; UniProt Q9C5U0 AHK4
- ARF: initial 0; UniProt Q94JM3 ARF2
- ARF2: initial 0; UniProt Q94JM3 ARF2
- ARFIAA: initial 0; UniProt P49677 IAA1; UniProt Q94JM3 ARF2
- ARRAm: initial 0; UniProt Q940D0 ARR1
- ARRAp: initial 0; UniProt Q940D0 ARR1
- ARRAph: initial 0; KEGG C00562; UniProt Q9ZWJ9 ARR2
- ARRBp: initial 0; UniProt Q940D0 ARR1
- ARRBph: initial 0; KEGG C00562; UniProt Q940D0 ARR1
- ARm: initial 0; UniProt Q9FZ33 AXR4
- ARp: initial 0; UniProt Q9FZ33 AXR4
- Aux: initial 1; CHEBI:22676
- AuxTIAA: initial 0; UniProt P49677 IAA1; UniProt Q570C0 TIR1; CHEBI:22676
- AuxTIR1: initial 0; UniProt Q570C0 TIR1; CHEBI:22676
- CRm: initial 0; UniProt O82503 CRF1
- CRp: initial 0; UniProt O82503 CRF1
- Ck: initial 1; CHEBI:23530
- CkAHK: initial 0; UniProt Q9C5U0 AHK4; CHEBI:23530
- CkAHKph: initial 0; UniProt Q9C5U0 AHK4; CHEBI:23530
- F1: initial 0
- F2: initial 0
- F3: initial 0
- F4: initial 0
- F5a: initial 0
- F5b: initial 0
- F6: initial 0
- IAAm: initial 0; CHEBI:33699; UniProt P49677 IAA1
- IAAp: initial 0; UniProt P49677 IAA1
- IAAs: initial 0; UniProt P49677 IAA1
- PINm: initial 0; UniProt Q9SL42 PIN1
- PINp: initial 0; UniProt Q9SL42 PIN1
- TIR1: initial 0; UniProt Q570C0 TIR1

Reactions
1. r1: (nothing) => IAAm
   modifiers: F3 (raises the rate), F2 (raises the rate), F1 (raises the rate)
   rate = phiIAAp * (lambda1 * F1 + F2 + lambda3 * F3) - IAAm
   GO:0009299
2. r10: (nothing) => PINp
   modifier: PINm
   rate = 1 / eps * (deltaPINp * PINm - PINp)
   GO:0006412
3. r11: (nothing) => ARm
   modifiers: F5b, F5a (raises the rate)
   rate = phiARp * (lambda1 * F5a + F5b) - ARm
   GO:0009299
4. r12: (nothing) => ARp
   modifier: ARm
   rate = 1 / eps * (deltaARp * ARm - ARp)
   GO:0006412
5. r13: (nothing) => CRm
   modifier: F4 (raises the rate)
   rate = phiCRp * F4 - CRm
   GO:0009299
6. r14: (nothing) => CRp
   modifier: CRm
   rate = 1 / eps * (deltaCRp * CRm - CRp)
   GO:0006412
7. r15: (nothing) => AHKph
   modifiers: Ck, CkAHKph
   rate = 1 / eps * (rd * CkAHKph - ra * AHKph * Ck)
   GO:0016310
8. r16: (nothing) => Ck
   modifiers: CkAHKph, AHKph
   rate = muCk * (alphaCk - Ck) - etaCkPh / eps * (ra * AHKph * Ck - rd * CkAHKph)
   GO:0009691
9. r17: (nothing) => ARRBph
   modifiers: ARRBp, CkAHK, CkAHKph
   rate = 1 / eps * (ua * CkAHKph * ARRBp - ud * CkAHK * ARRBph)
   GO:0016310
10. r18: (nothing) => ARRAph
   modifiers: ARRAph, CkAHK, ARRAp, CkAHKph (raises the rate)
   rate = 1 / eps * (sa * CkAHKph * ARRAp - sd * CkAHK * ARRAph)
   GO:0016310
11. r19: (nothing) => ARRAm
   modifier: F6 (raises the rate)
   rate = phiARRAp * F6 - ARRAm
   GO:0009299
12. r2: (nothing) => IAAp
   modifiers: ARF, ARFIAA (raises the rate), AuxTIAA (raises the rate), AuxTIR1 (lowers the rate), IAAm (raises the rate)
   rate = 1 / eps * (deltaIAAp * IAAm - la * IAAp * AuxTIR1 + ld * AuxTIAA) + etaARFIAA * (pd * ARFIAA - pa * IAAp * ARF)
   GO:0006412
13. r20: (nothing) => ARRAp
   modifiers: CkAHKph, ARRAph (raises the rate), CkAHK (raises the rate), ARRAm (raises the rate)
   rate = 1 / eps * (deltaARRAp * ARRAm - ARRAp + etaAHKph * (sd * CkAHK * ARRAph - sa * CkAHKph * ARRAp))
   GO:0006412
14. r3: (nothing) => AuxTIR1
   modifiers: IAAp, AuxTIAA, TIR1 (raises the rate), Aux
   rate = 1 / eps * (ka * Aux * TIR1 - kd * AuxTIR1 + (ld + 1) * AuxTIAA - la * AuxTIR1 * IAAp)
   GO:0006461
15. r4: (nothing) => AuxTIAA
   modifiers: AuxTIR1, IAAp, AuxTIAA
   rate = 1 / eps * (la * IAAp * AuxTIR1 - (ld + 1) * AuxTIAA)
   GO:0006461
16. r5: (nothing) => IAAs
   modifier: AuxTIAA
   rate = 1 / eps * (AuxTIAA - muIAAs * IAAs)
   GO:0043241
17. r6: (nothing) => ARFIAA
   modifiers: IAAp, ARF
   rate = pa * ARF * IAAp - pd * ARFIAA
   GO:0006461
18. r7: (nothing) => ARF2
   modifier: ARF
   rate = qa * ARF^2 - qd * ARF2
   GO:0006412
19. r8: (nothing) => Aux
   modifiers: AuxTIR1 (raises the rate), TIR1
   rate = muAux * (alphaAux - Aux) - 1 / eps * etaAuxTIR1 * (ka * Aux * TIR1 - kd * AuxTIR1)
   GO:0009851
20. r9: (nothing) => PINm
   modifiers: F5b (raises the rate), F5a (raises the rate)
   rate = phiPINp * (lambda1 * F5a + F5b) - PINm
   GO:0009299

Rules and equations
- F6 = ARp / thetaARp / (1 + ARp / thetaARp)
- F5b = (ARF2 / thetaARF2 + ARF^2 / psiARF) / (1 + ARF / thetaARF + ARF2 / thetaARF2 + ARFIAA / thARFIAA + ARF * IAAp / psiARFIAA + ARF^2 / psiARF)
- F5a = ARF / thetaARF / (1 + ARF / thetaARF + ARF2 / thetaARF2 + ARFIAA / thARFIAA + ARF * IAAp / psiARFIAA + ARF^2 / psiARF)
- F4 = ARRBph / thARRBph / (1 + ARRAph / thARRAph + ARRBph / thARRBph)
- F3 = ARRBph / thARRBph / (1 + ARF / thetaARF + ARF2 / thetaARF2 + ARFIAA / thARFIAA + ARF * IAAp / psiARFIAA + ARF^2 / psiARF + ARRBph / thARRBph)
- F2 = (ARF2 / thetaARF2 + ARF^2 / psiARF) / (1 + ARF / thetaARF + ARF2 / thetaARF2 + ARFIAA / thARFIAA + ARF * IAAp / psiARFIAA + ARF^2 / psiARF + ARRBph / thARRBph)
- F1 = ARF / thetaARF / (1 + ARF / thetaARF + ARF2 / thetaARF2 + ARFIAA / thARFIAA + ARF * IAAp / psiARFIAA + ARF^2 / psiARF + ARRBph / thARRBph)
- CkAHK = alphaAHK - etaAHKph * (AHKph + CkAHKph)
- CkAHKph = alphaPH - AHKph - ARRAph - ARRBph
- ARRBp = alphaARRB - etaAHKph * ARRBph
- ARF = alphaARF - 2 * ARF2 - ARFIAA
- TIR1 = alphaTIR1 - AuxTIR1 - AuxTIAA

Parameters
alphaAHK = 1; alphaARF = 1; alphaARRB = 2; alphaAux = 1; alphaCk = 1; alphaPH = 1; alphaTIR1 = 1; deltaARRAp = 1; deltaARp = 1; deltaCRp = 1; deltaIAAp = 1; deltaPINp = 1
eps = 0.01; etaAHKph = 1; etaARFIAA = 1; etaAuxTIR1 = 10; etaCkPh = 1; ka = 100; kd = 1; la = 0.5; lambda1 = 0.1; lambda3 = 0.02; ld = 0.1; muAux = 0.1
muCk = 0.1; muIAAs = 1; pa = 10; pd = 10; phiARRAp = 100; phiARp = 2; phiCRp = 2; phiIAAp = 100; phiPINp = 100; psiARF = 0.1; psiARFIAA = 0.1; qa = 1
qd = 1; ra = 1; rd = 1; sa = 1; sd = 1; thARFIAA = 0.1; thARRAph = 0.1; thARRBph = 0.1; thetaARF = 0.1; thetaARF2 = 0.01; thetaARp = 0.1; thetaIAAp = 0.1
ua = 1; ud = 1